MNXR202505: reaction in the MetaNetX namespace

Reaction: reduced [NADPH--hemoprotein reductase] + decane + O2 = oxidized [NADPH--hemoprotein reductase] + 3-decanol + H2O
Not balanced or not checked.
Compounds:
- reduced [NADPH--hemoprotein reductase] (MNXM1090405; rheaG:11964)
- decane (MNXM724551; chebi:41808), C10H22, charge 0, SMILES CCCCCCCCCC
- O2 (MNXM735438; chebi:15379), O2, charge 0, SMILES O=O
- oxidized [NADPH--hemoprotein reductase] (MNXM1090406; rheaG:11965)
- 3-decanol (MNXM1372634; chebi:195405), C10H22O, charge 0, SMILES CCCCCCCC(O)CC
- H2O (WATER; mnx:WATER), H2O, charge 0, SMILES [H]O[H]

The same reaction in each source database:
- Rhea 76735: decane + reduced [NADPH--hemoprotein reductase] + O2 = 3-decanol + oxidized [NADPH--hemoprotein reductase] + H2O + H(+)
